The Acyl-CoA Thioesterase (ACoA-T) Family (TC 4.C.3)
====================================================

Transporter Classification Database family. Class 4: Group Translocators; subclass 4.C: Acyl CoA ligase-coupled transporters. Superfamily: Hydrolase Superfamily. 22 transport systems.

4.C.3.1.1  Peroxisomal Acyl-CoA thioesterase 5, Acot5 (2-4 putative TMSs) It has two domains: N-terminal bile acid-CoA:amino acid N-acetyl transferase domain and a C-terminal Acyl-CoA thioester hydrolase domain.
Example: Acot5 of Mus musculus (Q6Q2Z6) [Animals]
Substrates: acyl-CoA
Protein: Acot5 (Q6Q2Z6) - Acyl-coenzyme A thioesterase 5 - Mus musculus (Mouse) - 3 TMS - Peroxisome
PMIDs: 15007068, 17208939
Pfam: PF04775

4.C.3.1.2  Acyl-CoA thioesterase of 432 aas.
Example: Acyl-CoA thioesterase of Clostridioides difficile
Substrates: acyl-CoA
Protein: WP_077746587.1 - acyl-CoA thioesterase - Clostridioides difficile

4.C.3.1.3  Uncharacterized protein of 359 aas
Example: UP of Paenalcaligenes hominis
Protein: WP_077734558.1 - hypothetical protein - Paenalcaligenes hominis

4.C.3.1.4  Alpha/beta hydrolase of 325 aa
Example: Hydrolase of Mycobacteroides abscessus
Protein: WP_052523837.1 - alpha/beta hydrolase - Mycobacteroides abscessus

4.C.3.1.5  Uncharacterized protein of 264 aas
Example: UP of Candidatus Thorarchaeota archaeon
Protein: KXH70689.1 - hypothetical protein AM324_09735 - Candidatus Thorarchaeota archaeon SMTZ1-83

4.C.3.1.6  Uncharacterized protein of 449 aas
Example: UP of Fusarium oxysporum
Protein: SCO78342.1 - uncharacterized protein FRV6_02555 - Fusarium oxysporum - 2 TMS

4.C.3.1.7  Esterase of 574 aas
Example: Esterase of Leptospira biflexa
Protein: WP_012476773.1 - esterase - Leptospira biflexa - 3 TMS

4.C.3.1.8  Acyl-CoA thioesterase of 647 aas and 5 N-terminal TMSs
Example: Thioesterase of Actinomycetospora cinnamomea
Protein: WP_116709617.1 - acyl-CoA thioesterase - Actinomycetospora cinnamomea - 5 TMS

4.C.3.1.9  Alpha/beta hydrolase of 471 aa
Example: Hydrolase of Pontibacter lucknowensis
Protein: WP_083674212.1 - alpha/beta hydrolase - Pontibacter lucknowensis - 1 TMS

4.C.3.1.10  Uncharacterized protein of 774 aas and 1 N-terminal TMS
Example: UP of Aliifodinibius sediminis
Protein: WP_142714279.1 - hypothetical protein - Aliifodinibius sediminis - 1 TMS

4.C.3.1.11  Alpha/beta hydrolase fold domain-containing protein of 308 aas
Example: Hydrolase of Opitutaceae bacterium
Protein: WP_144228417.1 - alpha/beta hydrolase fold domain-containing protein - Opitutaceae bacterium 53C-WASEF - 1 TMS

4.C.3.1.12  Uncharacterized protein of 603 aas
Example: UP of Candidatus Aminicenantes bacterium (sediment metagenome)
Protein: RPJ02816.1 - hypothetical protein EHM31_02525, partial - Candidatus Aminicenantes bacterium

4.C.3.1.13  Prolyl oligopeptidase family serine peptidase of 254 aas and 1 TMS.
Example: Peptidase of Halomonas alkaliphila [Bacteria, Pseudomonadota]
Substrates: protein
Protein: WP_162220023.1 - prolyl oligopeptidase family serine peptidase - Halomonas alkaliphila - 1 TMS

4.C.3.1.14  Carboxymethylenebutenolidase of 259 aas and 1 central TMS.
Example: CMBL of Blastococcus colisei [Bacteria, Actinomycetota]
Protein: TQN42874.1 - carboxymethylenebutenolidase - Blastococcus colisei - 1 TMS

4.C.3.1.15  Dienelactone hydrolase family protein of 274 aas.
Example: Hydrolase of Bosea thiooxidans [Bacteria, Pseudomonadota]
Protein: WP_139384319.1 - dienelactone hydrolase family protein - Bosea thiooxidans

4.C.3.1.16  Alpha/beta fold hydrolase of 280 aas and 1 central TMS.
Example: Hydrolase of Streptomyces galbus [Bacteria, Actinomycetota]
Protein: WP_033531996.1 - alpha/beta fold hydrolase - Streptomyces galbus - 1 TMS

4.C.3.2.1  Peroxisomal Acyl-CoA thioesterase-12, Acot12 (2-4 putative TMSs)AnimalsAcot12 of Homo sapiens (Q8WYK0)
Protein: ABHD17A (Q96GS6) - Alpha/beta hydrolase domain-containing protein 17A - Homo sapiens (Human) - 1 TMS - Cell membrane / Lipid-anchor / Cytoplasmic side

4.C.3.2.2  Acyl-CoA thioesterase of 342 aa
Example: Thioesterase of Kocuria palustris
Protein: MBK5260097.1 - alpha/beta fold hydrolase - Thermoanaerobaculia bacterium - 3 TMS

4.C.3.2.3  Uncharacterized protein of 278 aas and one N-terminal TMS plus several potential (but not established) less hydrophobic peaks that could be TMSs.
Example: UP of Kluyveromyces dobzhanskii [Eukaryota, Fungi, Ascomycota]
Protein: CDO95046.1 - unnamed protein product - Kluyveromyces dobzhanskii CBS 2104

4.C.3.2.4  alpha/beta-fold Hydrolase of 314 aas and one N-terminal TMS plus 2 or 3 smaller peaks of hydrophobicity that could be TMSs.
Example: Hdrolase of Pseudomonas congelans [Bacteria, Pseudomonadota]
Protein: WP_096125789.1 - alpha/beta fold hydrolase - Pseudomonas congelans - 1 TMS

4.C.3.2.5  αβ-fold hydrolase of 284 aas and 2 smaller peaks of hydrophobicity that could be TMSs.
Example: Hydrolase of Escherichia coli [Bacteria, Pseudomonadota]
Protein: WP_202784107.1 - alpha/beta fold hydrolase - Escherichia coli - 3 TMS

4.C.3.2.6  Phosphatidylserine lipase ABHD16A of 519 aas and 2 + 1 TMSs near the N-terminus plus up to 3 peaks of hydrophobicity that could be additional TMSs.
Example: Lipase of Culex pipiens pallens [Eukaryota, Metazoa, Arthropoda]
Substrates: phosphatidyl-L-serine(1-)
Protein: XP_039437053.1 - phosphatidylserine lipase ABHD16A - Culex pipiens pallens - 2 TMS